Text mining of the figure suggests these Homo sapiens genes: SHH, DISC1, NEUROD1, PROX1, NES, HES5, SOX2, PAX6, ASCL1, TGFB1, TGFBR2, GPR17, SOX10, PDGFRA, NRG2, OLIG1, AQP4, GFAP, OLIG2, S100B, MLC1, IGFBP3, ALDH1L1

Caption: Neurogenesis and associated gene expression and signaling pathways. Neurogenesis progresses from neural stem cells (NSCs), which express common stemness and multipotency markers [26], to type 2A neural progenitors marked by decreased expression of self-renewal genes [27]. This transition represents a critical decision point between glial and neuronal lineages [28]. Glial-specific progenitors give rise to type 1 astrocytes—predominantly found in the optic nerve—while oligodendrocytes and type 2 astrocytes emerge from more oligodendrocyte–type-2 astrocyte (O2-A) progenitor types [29,30]. Characteristic gene and protein markers for each stage are presented in boxes along the central developmental pathway colour coded to their relevant cell type. Common signaling pathways that influence lineage specification are illustrated on either side. Triangular shapes denote the relative influence of each signaling pathway: wider bases indicate stronger involvement, whereas narrower tips suggest weaker activity
Paper: DNA Methylation Landscape of ReNcell Common Neural Progenitor Cell Lines Reveals Distinct Lineage Bias. Martina Gyimesi, et al. Biology (Basel). 2026 Feb;15(3). PMC12897062, F1
Pathway figure: Neurogenesis and associated gene expression and signaling pathways
